4-nitrobenzylthioinosine
Homo sapiens, Comparative Toxicogenomics Database, MeSH C001789

4-nitrobenzylthioinosine binds to protein:
- SLC29A1 (PMID 28041785)

Interactions in context:
- 4-nitrobenzylthioinosine inhibits the reaction [[SLC29A1 protein co-treated with SLC29A2 protein] results in increased uptake of Uridine] (PMID 10366666)
- 4-nitrobenzylthioinosine inhibits the reaction [SLC29A1 protein results in decreased susceptibility to Fluorouracil] (PMID 17695509)
- 4-nitrobenzylthioinosine inhibits the reaction [SLC29A1 protein results in increased uptake of Gemcitabine] (PMID 17695509)
- 4-nitrobenzylthioinosine inhibits the reaction [SLC29A1 protein results in increased uptake of Uridine] (PMID 9353301, 9396714)
- Cilostazol inhibits the reaction [4-nitrobenzylthioinosine binds to SLC29A1 protein] (PMID 28041785)
- Dipyridamole inhibits the reaction [4-nitrobenzylthioinosine binds to SLC29A1 protein] (PMID 28041785)
- Dipyridamole promotes the reaction [4-nitrobenzylthioinosine inhibits the reaction [[SLC29A1 protein co-treated with SLC29A2 protein] results in increased uptake of Uridine]] (PMID 10366666)
- draflazine inhibits the reaction [4-nitrobenzylthioinosine binds to SLC29A1 protein] (PMID 28041785)
- Ticagrelor inhibits the reaction [4-nitrobenzylthioinosine binds to SLC29A1 protein] (PMID 28041785)

Effects on cell and tissue processes:
- 4-nitrobenzylthioinosine inhibits the reaction [Gemcitabine results in increased cell death], in Urinary Bladder, Cell Line, Tumor (PMID 28007550)
- 4-nitrobenzylthioinosine affects import across plasma membrane, in Placenta, Cell Line, Tumor (PMID 36801311)
- 4-nitrobenzylthioinosine affects import across plasma membrane, in Placenta, Microvilli (PMID 36801311)
- [4-nitrobenzylthioinosine affects import across plasma membrane] which results in decreased uptake of entecavir, in Placenta, Cell Line, Tumor (PMID 36801311)
- [4-nitrobenzylthioinosine affects import across plasma membrane] which results in decreased uptake of entecavir, in Placenta, Microvilli (PMID 36801311)
